MDH2 (SGD:S000005486)
GO-CAM causal activity model. Organism: Saccharomyces cerevisiae S288C.

Annotated activities:
- MDH2 has L-malate dehydrogenase (NAD+) activity [mutant phenotype: PMID 1986231]
- MDH2 acts in gluconeogenesis [mutant phenotype: PMID 12730240]
- MDH2 acts in protein import into peroxisome matrix [mutant phenotype: PMID 19118449]
Other statements:
- L-malate dehydrogenase (NAD+) activity
- MDH2 (located in cytoplasm) [high throughput direct assay: PMID 11914276]
- MDH2 (located in cytosol) [direct assay: PMID 1986231]
- MDH2 (located in nuclear periphery) [direct assay: PMID 25817432]